FSCN1 (fascin homolog 1, actin-bundling protein (Strongylocentrotus purpuratus))
Signalling relations curated in SPIKE. Organism: Homo sapiens.

- Upstream: MIR145 inhibits (-) FSCN1. Luciferase activity assay [Chiyomaru 2010, PMID 20160723]
- Interacts with: EIF1B (Y2H) [PMID 17145710]; TFE3 (Y2H) [PMID 17145710]; TRAF6 (Y2H) [PMID 17145710, 17353931]; DNAJB9 (IP) [PMID 16169070]; SGK1 (Y2H) [PMID 17145710, 17353931]; ELF3 (Y2H) [PMID 17145710, 17353931]; GRB2 (Y2H) [PMID 17145710]; GNAS (Y2H) [PMID 17145710, 17353931]; HLA-B (Y2H) [PMID 17145710, 17353931]; ACTA1 (IP) [PMID 16189514]; RAB1A (IP) [PMID 16169070]; PRKAB1 (Y2H) [PMID 17145710, 17353931]; FTSJ1 (Y2H) [PMID 17145710, 17353931]; TNIK (Y2H) [PMID 17145710]; YWHAZ [PMID 15161933]; VDAC1 (Y2H) [PMID 17145710]; VHL (Y2H) [PMID 17145710, 17353931]; CFLAR (Y2H) [PMID 17145710, 17353931]; ACTR6 (Y2H) [PMID 17145710, 17353931]; EIF6 (Y2H) [PMID 17145710, 17353931]; CSH1 (Y2H) [PMID 17145710]; ACTC1 (IP) [PMID 16189514]